Pathway: L-methionine biosynthesis via de novo pathway
Organism: Haloarcula marismortui (strain ATCC 43049 / DSM 3752 / JCM 8966 / VKM B-1809) (Halobacterium marismortui)

Class: Amino-acid biosynthesis

Sub-pathway: O-acetyl-L-homoserine from L-homoserine
Step 1 of 1: Homoserine O-acetyltransferase, gene metXA (rrnAC3064), UniProt Q5UY71, EC 2.3.1.31
  L-homoserine + acetyl-CoA = O-acetyl-L-homoserine + CoA [RHEA:13701]
  Location: Cytoplasm
  Function: Transfers an acetyl group from acetyl-CoA to L-homoserine, forming acetyl-L-homoserine.
  Evidence for the pathway: by sequence model
